generic fatty acid chain coming from wax ester degradation (cpd16603) in ModelSEED biochemistry

Formed in:
- 0.24 Palmitate + 0.445 Oleate + 0.315 cis-hexadec-7-enoate <=> generic fatty acid chain coming from wax ester degradation (rxn12351)
- H2O + generic wax esters <=> generic acyl alcohol for wax esters + generic fatty acid chain coming from wax ester degradation (rxn12357)